DCAF8L2 (Homo sapiens): relations recorded in Comparative Toxicogenomics Database

DCAF8L2 is affected by 4,4'-sulfonyldiphenol [PMID 31601247]; Arsenic [PMID 25304211]; aflatoxin B1 [PMID 30157460]; benzo[a]pyrene [PMID 27901495]; bisphenol A [PMID 31601247]; leflunomide [PMID 28988120]; valproic acid [PMID 29154799].